Organism: Escherichia coli (strain UTI89 / UPEC)

Member: Thymidylate synthase, gene thyA (UTI89_C3229), UniProt Q1R7I6, EC 2.1.1.45
  dUMP + (6R)-5,10-methylene-5,6,7,8-tetrahydrofolate = 7,8-dihydrofolate + dTMP [RHEA:12104]
  Location: Cytoplasm
  Function: Catalyzes the reductive methylation of 2'-deoxyuridine-5'-monophosphate (dUMP) to 2'-deoxythymidine-5'-monophosphate (dTMP) while utilizing 5,10-methylenetetrahydrofolate (mTHF) as the methyl donor and reductant in the reaction, yielding dihydrofolate (DHF) as a by-product. This enzymatic reaction provides an intracellular de novo source of dTMP, an essential precursor for DNA biosynthesis.
  Evidence for the pathway: by sequence model

Pathway: dTTP biosynthesis (pyrimidine metabolism) in Escherichia coli (strain UTI89 / UPEC).
